Regulated entity: MSI1
Type: protein
Organism: Homo sapiens
Identifier: O43347
Protein name: RNA-binding protein Musashi homolog 1

Curated causal relations that act on it:
CCND1 (G1/S-specific cyclin-D1) increases the expression of MSI1 by transcriptional regulation (indirect).
  Evidence (PMID 20443831; Homo sapiens): We hypothesized that cyclin d1 may induce notch1 activity either by repressing numb or by inducing musashi 1 expression

ERBB2 (Receptor tyrosine-protein kinase erbB-2) increases the expression of MSI1 by transcriptional regulation (indirect).
  Evidence (PMID 20443831; Homo sapiens): We investigated the possibilities that erbb2 may regulate downstream mediators of notch1 signaling to induce musashi1 (which enhances notch1 signaling).